# CRL3 E3 ubiquitin ligase complex, KLHL3 variant
Organism: Homo sapiens
Complex Portal accession: CPX-8041
Also called: CRL3-KLHL3 complex; BCR E3 ubiquitin ligase complex, KLHL3 variant
Assembly: Heterohexamer

E3 ubiquitin ligase which catalyzes the transfer of ubiquitin from an E2 enzyme to a substrate bound to a substrate receptor by promoting the formation of an isopeptide bond between the Ub carboxy-terminus and specific lysine side chains on the substrate. CRL3-KLHL3 target proteins include the WNK kinases which play roles in the regulation of electrolyte homeostasis.

Properties: The cullin protein (CUL3) acts as an assembly factor that provides a scaffold for assembly of a RING box-domain protein (RBX1) and a BTB (Bric-a-brac, Tramtrack, and Broad) domain-containing proteins as substrate receptor. The BTB adaptor domain dimerizes and recruits two CUL3 subunits into the CRL3 complex via an 8 amino acid N-terminal extension sequence of CUL3 which enables binding to the 3-box, a two-helix extension of the BTB domain, in a hydrophobic groove centrally located between the BTB and BACK domains of the adaptor. The BTB-containing proteins typically host a second protein-protein interaction domain, so that a single subunit functions as both adaptor and substrate-recognition module.

Gene Ontology: Cul3-RING ubiquitin ligase complex (GO:0031463); proteasome-mediated ubiquitin-dependent protein catabolic process (GO:0043161); ubiquitin protein ligase activity (GO:0061630); ubiquitin binding (GO:0043130)

Components:
- RBX1 (E3 ubiquitin-protein ligase RBX1, UniProt P62877), 2 copies
- CUL3 (Cullin-3, UniProt Q13618), 2 copies
- KLHL3 (Kelch-like protein 3, UniProt Q9UH77), 2 copies

EC: 2.3.2.32
Reactome: R-HSA-976101
Evidence: biological system reconstruction evidence based on inference from background scientific knowledge used in manual assertion (ECO:0005547)
References: PMID 35580799, PMID 24959344, PMID 29249570, PMID 26607111, PMID 37285722